2-(prostaglandin E2)-sn-glycero-3-phosphoethanolamine + H2O = sn-glycero-3-phosphoethanolamine + prostaglandin E2 + H(+)
Rhea reaction RHEA:53704

Left side:
- 2-(prostaglandin E2)-sn-glycero-3-phosphoethanolamine [2-[(5Z,13E,15S)-11α,15-dihydroxy-9-oxoprosta-5,13-dien-1-oyl]-sn-glycero-3-phosphoethanolamine zwitterion]: CHEBI:137581; formula C25H44NO10P, charge 0; SMILES CCCCC[C@H](O)/C=C/[C@H]1[C@H](O)CC(=O)[C@@H]1C/C=C\CCCC(=O)O[C@H](CO)COP(=O)([O-])OCC[NH3+]
- H2O [water]: CHEBI:15377; formula H2O, charge 0; SMILES O
Right side:
- sn-glycero-3-phosphoethanolamine [2-ammonioethyl (2R)-2,3-dihydroxypropyl phosphate zwitterion]: CHEBI:143890; formula C5H14NO6P, charge 0; SMILES [NH3+]CCOP(=O)([O-])OC[C@H](O)CO
- prostaglandin E2 [prostaglandin E2(1−)]: CHEBI:606564; formula C20H31O5, charge -1; SMILES CCCCC[C@H](O)/C=C/[C@H]1[C@H](O)CC(=O)[C@@H]1C/C=C\CCCC(=O)[O-]
- H(+) [hydron]: CHEBI:15378; formula H, charge 1; SMILES [H+]
Reaction SMILES (left to right): CCCCC[C@H](O)/C=C/[C@H]1[C@H](O)CC(=O)[C@@H]1C/C=C\CCCC(=O)O[C@H](CO)COP(=O)([O-])OCC[NH3+].[H]O[H]>>[NH3+]CCOP(=O)([O-])OC[C@H](O)CO.CCCCC[C@H](O)/C=C/[C@H]1[C@H](O)CC(=O)[C@@H]1C/C=C\CCCC(=O)[O-].[H+]
Status: approved, chemically balanced.

Enzymes curated in Swiss-Prot (7 proteins, 7 organisms):
- Homo sapiens (Human): PLA2G4A, Cytosolic phospholipase A2 (P47712; physiological direction left-to-right; experimental; PMID:27642067)
- Bos taurus (Bovine): PLA2G4A, Cytosolic phospholipase A2 (A4IFJ5; physiological direction left-to-right; by similarity)
- Equus caballus (Horse): PLA2G4A, Cytosolic phospholipase A2 (O77793; physiological direction left-to-right; by similarity)
- Mus musculus (Mouse): Pla2g4a, Cytosolic phospholipase A2 (P47713; physiological direction left-to-right; by similarity)
- Oryctolagus cuniculus (Rabbit): PLA2G4A, Cytosolic phospholipase A2 (Q9TT38; physiological direction left-to-right; by similarity)
- Pongo abelii (Sumatran orangutan) (Pongo pygmaeus abelii): PLA2G4A, Cytosolic phospholipase A2 (Q5R8A5; physiological direction left-to-right; by similarity)
- Rattus norvegicus (Rat): Pla2g4a, Cytosolic phospholipase A2 (P50393; physiological direction left-to-right; by similarity)

Literature: PMID:27642067
